probable transporter (PA3265)

Organism: Pseudomonas aeruginosa PAO1
Location: Cytoplasmic Membrane

Gene Ontology
Component: integral component of membrane